Causal activity model. Organism: Mus musculus.

1. activity of Lin37 [PMID 28920576]
   is causally upstream of or within cell quiescence [PMID 28920576]

2. activity of Lin37 [PMID 28920576]
   is causally upstream of or within cell cycle [PMID 28920576]

3. activity of Rb1 [PMID 28920576]
   is causally upstream of or within cell cycle [PMID 28920576]

4. activity of Lin37 [PMID 28920576]
   is causally upstream of or within gene expression [PMID 28920576]

5. activity of Lin37 [PMID 28920576]
   is causally upstream of or within G0 to G1 transition [PMID 28920576]

6. promoter-specific chromatin binding, enabled by Rbl1 [PMID 28920576]

7. promoter-specific chromatin binding, enabled by Rbl2 [PMID 28920576]

8. protein-containing complex binding, enabled by Lin37 [PMID 28920576]

Gene products: Lin37, Rb1, Rbl1, Rbl2

Model: Lin37, Rb1, Rbl1, Rbl2 mouse PMID:28920576